Curated chemical-gene interactions, Comparative Toxicogenomics Database
Organism: Rattus norvegicus

Interactions in context:
- the compound inhibits the reaction [lipopolysaccharide, E coli O55-B5 results in increased expression of BAX protein] (PMID 31005592)
- the compound inhibits the reaction [lipopolysaccharide, E coli O55-B5 results in increased expression of CASP3 protein] (PMID 31005592)
- the compound inhibits the reaction [lipopolysaccharide, E coli O55-B5 results in increased expression of CASP9 protein] (PMID 31005592)
- the compound inhibits the reaction [Iron results in decreased activity of CAT protein] (PMID 35247364)
- the compound inhibits the reaction [Iron results in decreased expression of GCLC protein] (PMID 35247364)
- the compound inhibits the reaction [Iron results in increased activity of GPT protein] (PMID 35247364)
- the compound inhibits the reaction [Iron results in decreased expression of GPX4 protein] (PMID 35247364)
- the compound inhibits the reaction [Iron results in decreased expression of GSR protein] (PMID 35247364)
- the compound promotes the reaction [Iron results in increased expression of HMOX1 protein] (PMID 35247364)
- the compound inhibits the reaction [Iron results in increased expression of IL1B protein] (PMID 35247364)
- the compound promotes the reaction [Iron affects the localization of NFE2L2 protein] (PMID 35247364)
- the compound inhibits the reaction [lipopolysaccharide, E coli O55-B5 results in increased phosphorylation of NFKBIA protein] (PMID 31005592)
- the compound inhibits the reaction [lipopolysaccharide, E coli O55-B5 results in increased expression of NOX4 protein] (PMID 31005592)
- the compound promotes the reaction [Iron results in increased expression of NQO1 protein] (PMID 35247364)
- the compound inhibits the reaction [Iron results in increased expression of PTGS2 protein] (PMID 35247364)
- the compound inhibits the reaction [Iron affects the localization of RELA protein] (PMID 35247364)
- the compound inhibits the reaction [lipopolysaccharide, E coli O55-B5 results in increased phosphorylation of RELA protein] (PMID 31005592)
- the compound inhibits the reaction [lipopolysaccharide, E coli O55-B5 results in decreased expression of SOD2 protein] (PMID 31005592)
- the compound inhibits the reaction [Iron results in increased expression of TNF protein] (PMID 35247364)

Effects on cell and tissue processes:
- the compound inhibits the reaction [[Iron results in increased detection of oxidative stress] which results in increased abundance of 8-Hydroxy-2'-Deoxyguanosine], in Liver (PMID 35247364)
- the compound inhibits the reaction [[Iron results in increased detection of oxidative stress] which results in increased abundance of Lipid Peroxides], in Liver (PMID 35247364)
- the compound inhibits the reaction [[Iron results in increased detection of oxidative stress] which results in increased abundance of Malondialdehyde], in Liver (PMID 35247364)
- the compound inhibits the reaction [Iron results in increased ferroptosis], in Liver (PMID 35247364)
- the compound inhibits the reaction [[Iron affects glutathione metabolic process] which results in decreased abundance of Glutathione], in Liver (PMID 35247364)
- the compound inhibits the reaction [Iron results in decreased glutathione peroxidase activity], in Liver (PMID 35247364)
- the compound inhibits the reaction [Iron results in increased L-aspartate:2-oxoglutarate aminotransferase activity], in Serum (PMID 35247364)
- the compound inhibits the reaction [lipopolysaccharide, E coli O55-B5 results in increased negative regulation of cell population proliferation], in Myocytes, Cardiac, Cell Line (PMID 31005592)
- the compound inhibits the reaction [lipopolysaccharide, E coli O55-B5 results in increased positive regulation of apoptotic process], in Myocytes, Cardiac, Cell Line (PMID 31005592)
- the compound inhibits the reaction [lipopolysaccharide, E coli O55-B5 results in increased positive regulation of protein import into nucleus], in Myocytes, Cardiac, Cell Line (PMID 31005592)
- the compound inhibits the reaction [[lipopolysaccharide, E coli O55-B5 results in increased positive regulation of protein import into nucleus] which affects the localization of RELA protein], in Myocytes, Cardiac, Cell Line (PMID 31005592)
- the compound inhibits the reaction [lipopolysaccharide, E coli O55-B5 results in increased positive regulation of reactive oxygen species biosynthetic process], in Myocytes, Cardiac, Cell Line (PMID 31005592)
- the compound inhibits the reaction [[Iron affects protein import into nucleus] which results in increased import of RELA protein], in Liver (PMID 35247364)
- the compound inhibits the reaction [Iron results in decreased superoxide dismutase activity], in Liver (PMID 35247364)

Compound: leonurine (MeSH C013587)
